EC 1.2.1.12: glyceraldehyde-3-phosphate dehydrogenase (phosphorylating) (BRENDA) (part 7 of 17)
Reaction: D-glyceraldehyde 3-phosphate + phosphate + NAD+ = 3-phospho-D-glyceroyl phosphate + NADH + H+

Protein in Escherichia coli: gapA (P0A9B2) (wild-type and mutant enzymes N313T, Y317A, Y317G and N313T/Y317G) [Eyschen 1999]; studied in [Harris 1976, D'Alessio 1971, Olivier 1995, Aguilera 2009, Martinez 2008, Ferreira 2015]; enterohemorrhagic strain 86-24h11and enteropathogenic strain E2348/69 [Egea 2007]; gapA (P0A9B2) [Frayne 2009, Kim 2018, Zhang 2020, Rodriguez-Hernandez 2019]; gapA (P0A9B2) (MG1655) [Centeno-Leija 2013]
Reaction and mechanism in Escherichia coli: D-glyceraldehyde 3-phosphate + phosphate + NAD+ = 3-phospho-D-glyceroyl phosphate + NADH + H+ (B-specific oxidoreductase) [Eyschen 1999]
Natural substrates and products in Escherichia coli: D-glyceraldehyde 3-phosphate + phosphate + NAD+ -> 3-phospho-D-glyceroyl phosphate + NADH (key enzyme of glycolysis) [Olivier 1995]; D-glyceraldehyde 3-phosphate + phosphate + NAD+ -> 3-phospho-D-glyceroyl phosphate + NADH + H+ [Centeno-Leija 2013, Ferreira 2015, Kim 2018, Zhang 2020, Rodriguez-Hernandez 2019]
Substrates and products in Escherichia coli: D-glyceraldehyde 3-phosphate + phosphate + NAD+ -> 3-phospho-D-glyceroyl phosphate + NADH [Eyschen 1999, Harris 1976, D'Alessio 1971, Olivier 1995]; p-nitrophenyl acetate + H2O -> p-nitrophenol + acetate [D'Alessio 1971]; D-glyceraldehyde 3-phosphate + phosphate + NAD+ -> 3-phospho-D-glyceroyl phosphate + NADH + H+ [Egea 2007, Rodriguez-Hernandez 2019]; D-glyceraldehyde 3-phosphate + phosphate + NAD+ substrate binding structure analysis, overview; products: 3-phospho-D-glyceroyl phosphate + NADH + H+ [Rodriguez-Hernandez 2019]
Cofactors in Escherichia coli: NAD+ [Eyschen 1999, Harris 1976, Olivier 1995, Egea 2007, Centeno-Leija 2013, Ferreira 2015, Kim 2018, Zhang 2020]; NAD+ (contains less than 0.3 mol of NAD+ per mol of native protein) [D'Alessio 1971]; NAD+ binding site and binding structure, detailed overview. The NAD+ binding domain consist of six parallel and one anti-parallel beta-strands, surrounded by four alpha-helices, the typical structure of a Rossmann fold [Rodriguez-Hernandez 2019]
Activators (+) in Escherichia coli: no effect on enzyme activity by SDS at 1% [Zhang 2020]; Triton X-100 (activates 30% at 1%) [Zhang 2020]
Inhibitors (-) in Escherichia coli: ADP (inhibition of esterase activity with p-nitrophenyl acetate) [D'Alessio 1971]; AMP (inhibition of esterase activity with p-nitrophenyl acetate) [D'Alessio 1971]; ATP (inhibition of esterase activity with p-nitrophenyl acetate) [D'Alessio 1971]; iodoacetate [D'Alessio 1971]; trehalose (might be an inhibitor, trehalose induces a conformational change in ecGAPDH in the current structure. The rotation of GAPDH also induced a conformational change in its active site. This suggests that the binding of trehalose to GAPDH induced a conformational change in its active site to prevent the binding of NAD+, although the NAD+- and trehalose-binding sites differ from one another) [Kim 2018]; acetone (inhibits about 60% at 15%) [Zhang 2020]; acetonitril (inhibits about 90% at 15%) [Zhang 2020]; ethanol (inhibits about 55% at 15%) [Zhang 2020]; Isopropanol (inhibits about 60% at 15%) [Zhang 2020]; no effect on enzyme activity by SDS at 1% [Zhang 2020]; Tween 20 (inhibits about 60% at 1%) [Zhang 2020]; H2O2 irreversible inhibition [Rodriguez-Hernandez 2019]
KM in Escherichia coli: 0.045 mM for NAD+ (wild-type enzyme) [Eyschen 1999]; 0.05 mM for NAD+ (mutant Y317A) [Eyschen 1999]; 0.058 mM for NAD+ (mutant N313T/Y317G) [Eyschen 1999]; 0.19 mM for NAD+ (mutant N313T and Y317G) [Eyschen 1999]; 0.29 mM for D-glyceraldehyde 3-phosphate (mutant N313T/Y317G) [Eyschen 1999]; 0.42 mM for D-glyceraldehyde 3-phosphate (mutant N313T) [Eyschen 1999]; 0.53 mM for phosphate (wild-type enzyme) [Eyschen 1999]; 0.88 mM for D-glyceraldehyde 3-phosphate (mutant Y317A) [Eyschen 1999]; 0.89 mM for D-glyceraldehyde 3-phosphate (wild-type enzyme) [Eyschen 1999]; 2.05 mM for D-glyceraldehyde 3-phosphate (mutant Y317G) [Eyschen 1999]; 4.8 mM for phosphate (mutant enzyme Y317A) [Eyschen 1999]; 6.9 mM for phosphate (mutant enzyme N313T/Y317G) [Eyschen 1999]; 20 mM for phosphate (mutant enzyme N313T) [Eyschen 1999]; 35.1 mM for phosphate (mutant enzyme Y317G) [Eyschen 1999]
Function in Escherichia coli: metabolism (replacement of Escherichia coli GapA glyceraldehyde 3-phosphate dehydrogenase by Clostridium acetobutylicum GapC glyceraldehyde 3-phosphate dehydrogenase, EC 1.2.1.9 results in significant reduction of flux through the pentose phosphate pathway. Recombinant strains display increased NADPH availability, and consistently higher productivity than parent strains) [Martinez 2008]; metabolism (the EMP pathway can be controlled through the glyceraldehyde 3-phosphate node by NAD+-GAPDH activity, recombinant NADP+-GAPDH heterologous activity can also exert a similar response, which modulates the glucose uptake and also the acetic acid production rate) [Centeno-Leija 2013]; malfunction (GAPDH-deficient cells are more sensitive to bleomycin or methyl methanesulfonate. In cells challenged with these genotoxic agents, GAPDH deficiency results in reduced cell viability and filamentous growth) [Ferreira 2015]; metabolism (GAPDH is a component of a multiprotein complex that repairs DNA lesions through the base excision repair pathway) [Ferreira 2015]; physiological function (GAPDH is required for the efficient repair of DNA lesions in Escherichia coli. Interaction occur between GAPDH and enzymes of the base excision repair pathway, namely the AP-endonuclease Endo IV and uracil DNA glycosylase. GAPDH is a component of a protein complex dedicated to the maintenance of genomic DNA integrity. Interaction of GAPDH with the single-stranded DNA binding protein may recruit GAPDH to the repair sites and implicates GAPDH in DNA repair pathways activated by profuse DNA damage, such as homologous recombination or the SOS response.) [Ferreira 2015]; the S-loop of GAPDH is required for interaction of the enzyme with its cofactor and with other proteins. NAD+-bound GAPDH S-loop fixation occurs by the formation of a complex with the coenzyme NAD+. The structure of trehalose-bound ecGAPDH is compared with the structures of both NAD+-free and NAD+-bound ecGAPDH. At the S-loop, the bound trehalose in the GAPDH structure induces a 2.4° rotation compared with the NAD+-free ecGAPDH structure and a 3.1° rotation compared with the NAD+-bound ecGAPDH structure [Kim 2018]; physiological function (glyceraldehyde-3-phosphate dehydrogenase (GAPDH) catalyses the conversion of glyceraldehyde 3-phosphate to 1,3-bisphosphoglycerate using NAD+ as a cofactor. It is a moonlighting enzyme playing multiple roles in the regulation of mRNA stability, intracellular membrane trafficking, iron uptake and transport, DNA replication and repair, and nuclear RNA transport) [Kim 2018]
Function in Escherichia coli: metabolism (glyceraldehyde-3-phosphate dehydrogenase (GAPDH) is a key enzyme in the glycolytic pathway that catalyzes the conversion of D-glyceraldehyde 3-phosphate to 1,3-diphosphoglycerate) [Zhang 2020]; three-dimensional structure analysis of EcGAPDH1 compared with the structures of HuGAPDH and MrsaGAPDH shows that the main difference is the loop conformation, especially the S-loop [Zhang 2020]; physiological function (glyceraldehyde-3-phosphate dehydrogenase (GAPDH) is a key enzyme in the glycolytic pathway that catalyzes the conversion of D-glyceraldehyde 3-phosphate to 1,3-diphosphoglycerate) [Zhang 2020]; malfunction when the cell is exposed to high levels of H2O2, GAPDH is irreversibly inhibited presumably by the formation of sulphenic acid in the active site cysteine, becoming a switch that balances the equilibrium between the glycolytic cycle and the pentose phosphate metabolic pathway and promoting the formation of NADPH to combat ROS-produced cell stress [Rodriguez-Hernandez 2019]; each GAPDH monomer contains a molecule of glyceraldehyde-3 phosphate in a non-previously identified site. The catalytic Cys149 is covalently attached to an about 300 Da molecule, possibly glutathione. This modification alters the conformation of an adjacent alpha-helix in the catalytic domain, right opposite to the NAD+ binding site. The conformation of the alpha-helix is stabilized after soaking the crystals with NAD+. Enzyme structure analysis, structure modeling, detailed overview [Rodriguez-Hernandez 2019]; physiological function apart from its glycolytic function, GAPDH displays a battery of moonlighting activities. Primary location of the tetrameric GAPDH is in the cytoplasm, where it conducts its canonical role in glycolysis [Rodriguez-Hernandez 2019]
Localisation in Escherichia coli: extracellular (secreted GAPDH is located on the bacterial surface and released to the culture medium of enterohemorrhagic and enteropathogenic strains, secreted GAPDH remains associated with colonic Caco-2 epithelial cells after adhesion and binds human plasminogen and fribinogen, non-pathogenic Escherichia coli strains do not secrete GAPDH) [Egea 2007]; cytoplasm [Aguilera 2009, Rodriguez-Hernandez 2019]; extracellular [Aguilera 2009]
Post-translational modification in Escherichia coli: GAPDH of enterohemorrhagic and enteropathogenic Escherichia coli-strains is ADP-ribosylated either in the cytoplasm or in the extracellular medium. GAPDH catalyzes its own modification involving residue C149 at the active site, reaction requires NAD+ [Aguilera 2009]
Variants in Escherichia coli: N313T/Y317G (dissociation constant for NAD+ is 300times higher than that of the wild-type enzyme. Conformational equilibrium between the syn and the anti forms with a preference for the anti conformer) [Eyschen 1999]; Y317A (dissociation constant for NAD+ is 5times higher than that of the wild-type enzyme. Wild-type syn orientation of bound nicotinamide remains unchanged) [Eyschen 1999]; Y317G (dissociation constant for NAD+ is 13times higher than that of the wild-type enzyme. Wild-type syn orientation of bound nicotinamide remains unchanged) [Eyschen 1999]; C149A (mutation abolishes NAD+-dependent ADP-ribosylation of the enzyme) [Aguilera 2009]; replacement of Escherichia coli GapA glyceraldehyde 3-phosphate dehydrogenase by Clostridium acetobutylicum GapC glyceraldehyde 3-phosphate dehydrogenase, EC 1.2.1.9 results in significant reduction of flux through the pentose phosphate pathway. Recombinant strains display increased NADPH availability, and consistently higher productivity than parent strains [Martinez 2008]; the gapA gene from Escherichia coli strain MG1655 is replaced by the gene gapN from Streptococcus mutans, EC 1.2.1.9, UniProt ID Q59931. The specific NADP+-GAPDH activity of the strain MG1655DgapA::gapN is 4.6times lower relative to strain MG1655DELTAgapA::gapN/pTrcgapN and no NAD+-GAPDH activity is detected. The specific NADP+-GAPDH activity levels in the derivative strain reveal that growth rate and glucose uptake differences are attributable to gapN expression level. The NADH/NAD+ ratio in the strain MG1655DELTAgapA::gapN/pTrcgapN decreases by 25% as compared to wild-type strain. In contrast, the NADPH/NADP+ ratio increases 2times indicating that the alteration in the turnover of NAD(P)H via glyceraldehyde 3-phosphate oxidation affects the redox levels of the strain MG1655DELTAgapA::gapN/pTrcgapN, which increases 2.8times the NADPH/NADH ratio [Centeno-Leija 2013]; C149A (site-directed mutagenesis) [Ferreira 2015]; C153A (site-directed mutagenesis) [Ferreira 2015]; construction of a gapA-deficient strain MC4100 DELTAgapA [Ferreira 2015]; generation of an engineered synthetic Escherichia coli codon optimized sequence of a human gene that codifies for a 32.4 kDa protein for recombinant expression Escherichia coli [Rodriguez-Hernandez 2019]
Subunits in Escherichia coli: x * 35000, high speed equilibrium sedimentation after treatment with 5 M guanidine hydrochloride containing 0.01 M dithiothreitol [D'Alessio 1971]; tetramer (each of the subunits can be divided into two domains: the N-terminal NAD+-binding domain and the C-terminal catalytic domain. The NAD+-binding domain is typically a Rossman fold containing eight beta-strands, namely beta1 (Lys3-Asn7), beta2 (Asp28-Asn33), beta3 (Val58-Phe60), beta4 (Ser64-Val67), beta5 (Lys70-Tyr75), beta6 (Ile92-Glu95), beta7 (Lys116-Ile119) and beta8 (Ile144-Ser146). The strands are connected by either helices or short loops. beta3 and beta5 are antiparallel to the other six parallel beta-strands. There are four alpha-helices in this domain: alpha1 (Gly10-Val23), alpha2 (Ser37-His47), alpha3 (Ser102-Ser106) and alpha4 (Gln107-Ala112). The catalytic domain contains eight mixed beta-sheets, beta9 (Ile168-Ala178), beta10 (Ile205-His207), beta11 (Leu226-Val231), beta12 (Ser239-Leu247), beta13 (Phe270-Thr273), beta14 (Ser289-Asp292), beta15 (Glu297-Val301) and beta16 (Leu304-Tyr313), and three long alpha-helices, alpha5 (Ser149-Gly167), alpha6 (Thr252-Thr264) and alpha7 (Gln317-Lys332). The catalytically active residues Cys150 and His177 are situated in alpha5 and beta9, respectively) [Zhang 2020]; tetramer 4 * 32400, engineered recombinant enzyme, SDS-PAGE, 4 * 35500, non-modified wild-type enzyme, SDS-PAGE [Rodriguez-Hernandez 2019]
Molecular weight in Escherichia coli: 35000 Da (x * 35000, high speed equilibrium sedimentation after treatment with 5 M guanidine hydrochloride containing 0.01 M dithiothreitol) [D'Alessio 1971]; 36000 Da (SDS-PAGE) [Egea 2007]
pH optimum in Escherichia coli: 8 (50 mM Tris-chloride buffer and triethanolamine-chloride buffer) [D'Alessio 1971]; 8.8 (50 mM sodium diphosphate buffer) [D'Alessio 1971]; 10 [Zhang 2020]
pH range in Escherichia coli: 7.5-8.5 (about 85% of maximal activity at pH 7.5 and pH 8.5, 50 mM Tris-chloride buffer. About 75% of maximal activity at pH 7.5 and pH 8.5, 50 mM triethanolamine-chloride buffer) [D'Alessio 1971]; 8.3-9.3 (85% of maximal activity at pH 8.3 and pH 9.3, 50 mM sodium diphosphate buffer) [D'Alessio 1971]; 8-10.5 (over 40% of maximal activity within this range, profile overview) [Zhang 2020]
Temperature optimum in Escherichia coli: 55 °C [Zhang 2020]
Temperature range in Escherichia coli: 45-60 °C (over 50% of maximal activity within this range, profile overview) [Zhang 2020]
pH stability in Escherichia coli: 1-2 (purified recombinant His-tagged enzyme, loss of 80% activity) [Zhang 2020]; 7-10 (purified recombinant His-tagged enzyme, completely stable) [Zhang 2020]
Thermal stability in Escherichia coli: 22 °C (purified recombinant ecGAPDH is stable at room temperature) [Kim 2018]; 50 °C (purified recombinant His-tagged enzyme, completely stable up to) [Zhang 2020]; 55 °C (purified recombinant His-tagged enzyme, loss of 70-80% activity) [Zhang 2020]; 65 °C (purified recombinant His-tagged enzyme, inactivation) [Zhang 2020]
Crystal structure in Escherichia coli: after addition of NAD+ to the apoprotein [D'Alessio 1971]; structure determination by formation of soluble recombinant rat sperm glyceraldehyde-3-phosphate dehydrogenase as a heterotetramer with the Escherichia coli glyceraldehyde-3-phosphate dehydrogenase in a ratio of 1:3. Glyceraldehyde 3-phosphate binds in the Ps pocket in the active site of the sperm enzyme subunit in the presence of NAD [Frayne 2009]; purified recombinant enzyme GAPDH complexed with trehalose, hanging drop vapour diffusion method, mixing of 20 mg/ml protein in 20 mM Tris, 130 mM NaCl pH 7.5, with reservoir solution containing 2.8 M ammonium sulfate, 0.1 M MES, pH 5.5-6.5, 4°C, two to three weeks, GAPDH crystals are treated with a cryoprotectant consisting of 15% v/v trehalose at -173°C, X-ray diffraction structure determination and analysis at 2.1 A resolution, molecular replacement using the Escherichia coli GAPDH structure (PDB ID 1s7c) as a starting model [Kim 2018]; purified recombinant isozyme EcGAPDH1, sitting drop vapour diffusion method, mixing of 240 nl of 30 mg/ml protein in 4 mM NaCl, and 5 mM Tris-HCl pH 8.0, with 240 nl of reservoir solution containing reservoir solution consisting of 100 mM sodium acetate, pH 4.6, 30% w/v PEG 400,and 200 mM calcium acetate, and equilibration against 0.1 ml of reservoir solution, 1 week, method optimization, X-ray diffraction structure determination and analysis at 1.88 A resolution, molecular replacement using the structure of GAPDH from methicillin-resistant Staphylococcus aureus MRSA252 (PDB ID 3lvf) as search model, model building [Zhang 2020]; native, non-modified and selenium-modified enzymes, 5.5 mg/ml protein in 10 mM HEPES, pH 7.5, and 1.43 M sodium citrate, 18°C, 3 days, method optimization, crystals from the selenium modified enzyme are soaked for 10 min in 5 mM NAD+ dissolved in mother liquor with or without 25% trehalose, X-ray diffraction structure determination and analysis at 1.64-2.14 A resolution using single-wavelength anomalous dispersion (SAD) phasing with a selenium-modified enzyme, molecular replacement [Rodriguez-Hernandez 2019]
Cloning in Escherichia coli: expressed in Escherichia coli strain BL21(DE3) [Egea 2007]; gene gapA, complementation of the mutant Escherichia coli strain MG1655DELTAgapA by the Streptococcus mutans gapN gene, EC 1.2.1.9, UniProt ID Q59931, expressed from plasmid pTrcgapN [Centeno-Leija 2013]; gene gapA, recombinant expression of GST-tagged wild-type and mutant enzymes in Escherichia coli strain BL21(DE3) [Ferreira 2015]; gene gapA, recombinant expression of His-tagged enzyme in Escherichia coli strain BL21(DE3) [Kim 2018, Zhang 2020]; recombinant expression of His-tagged enzyme in Escherichia coli strain BL21(DE3) Escherichia coli [Rodriguez-Hernandez 2019]
Purification in Escherichia coli: glutathione Sepharose 4B resin column chromatography [Egea 2007]; recombinant His-tagged enzyme from Escherichia coli strain BL21(DE3) by nickel affinity chromatography, dialysis, and ultrafiltration [Kim 2018]; recombinant His-tagged enzyme from Escherichia coli strain BL21(DE3) by nickel affinity chromatography, gel filtration, and ultrafiltratioon [Zhang 2020]; recombinant His-tagged engineered enzyme from Escherichia coli strain BL21(DE3) by nickel affinity chromatography, gel filtration, and ultrafiltration Escherichia coli [Rodriguez-Hernandez 2019]
Application in Escherichia coli: analysis GAPDH is a multi-functional protein that is used as a control marker for basal function, it is known to undergo cysteine oxidation under different types of cellular stress [Rodriguez-Hernandez 2019]
Names used in Escherichia coli: GAPDH [Egea 2007, Ferreira 2015, Kim 2018, Rodriguez-Hernandez 2019]; GapA [Centeno-Leija 2013, Ferreira 2015, Zhang 2020, Rodriguez-Hernandez 2019]; NAD+-dependent GAPDH [Centeno-Leija 2013]; NAD+-dependent glyceraldehyde 3-phosphate dehydrogenase [Centeno-Leija 2013]; NAD+-GAPDH [Centeno-Leija 2013]; glyceraldehyde-3-phosphate dehydrogenase [Ferreira 2015, Kim 2018]; EcGAPDH [Kim 2018, Rodriguez-Hernandez 2019]; EcGAPDH1 [Zhang 2020]; GAPDH type 1 [Zhang 2020]; glyceraldehyde 3-phosphate dehydrogenase [Rodriguez-Hernandez 2019]

Protein in Mus musculus: studied in [Ghosh 2001, Saleemuddin 1978, Marin 1995, Boulatnikov 2008, Kuravsky 2007, Shalova 2007, Pretsch 2007, Bizzozero 2009, Bond 2017]; Gapdh (P16858) [Qvit 2016]; Gapdh (P16858), Gapdhs (Q64467) [Danshina 2016]; Gapdhs (Q64467) [Margaryan 2015]
Natural substrates and products in Mus musculus: D-glyceraldehyde 3-phosphate + phosphate + NAD+ <=> 3-phospho-D-glyceroyl phosphate + NADH + H+ [Bond 2017, Margaryan 2015]; D-glyceraldehyde 3-phosphate + phosphate + NAD+ -> 3-phospho-D-glyceroyl phosphate + NADH + H+ [Qvit 2016, Danshina 2016]
Substrates and products in Mus musculus: D-glyceraldehyde 3-phosphate + phosphate + NAD+ -> 3-phospho-D-glyceroyl phosphate + NADH [Ghosh 2001, Saleemuddin 1978, Marin 1995]; GAPDH is a Ca2+-dependent substrate of phosphorylase kinase although the rate of phosphorylation is very slow [Boulatnikov 2008]; D-glyceraldehyde 3-phosphate + phosphate + NAD+ -> 3-phospho-D-glyceroyl phosphate + NADH + H+ [Kuravsky 2007, Shalova 2007, Pretsch 2007]
Cofactors in Mus musculus: NAD+ [Ghosh 2001, Saleemuddin 1978, Marin 1995, Kuravsky 2007, Shalova 2007, Bond 2017, Qvit 2016, Danshina 2016, Margaryan 2015]; NAD+ (GAPDH binds four NAD+ molecules per subunit) [Pretsch 2007]; NADH [Bond 2017, Margaryan 2015]
Inhibitors (-) in Mus musculus: pyridoxal 5'-phosphate (inactivation with pseudo-first-order kinetics) [Ghosh 2001]; Trinitrobenzenesulfonic acid (inactivation with pseudo-first-order kinetics. D-glyceraldehyde-3-phosphate, NAD+, NADH and 3-phospho-D-glyceroyl phosphate almost completely protect from inactivation) [Ghosh 2001]; 3-morpholino-sydnonimine (the NO-generating compound inactivates by induction of a covalent binding of NAD+ to the enzyme. The superoxide anion released by 3-morpholino-sydnonimine potentiates the inactivation) [Marin 1995]; NO (inactivation by induction of a covalent binding of NAD+ to the enzyme) [Marin 1995]; sodium nitroprusside (the NO-generating compound inactivates by induction of a covalent binding of NAD+ to the enzyme) [Marin 1995]; not inhibited by thiorphan and lipopolysaccharide [Shalova 2007]; either treatment with psiGAPDH or direct phosphorylation of GAPDH by deltaPKC decreased GAPDH tetramerization, which corresponded to reduced GAPDH glycolytic activity in vitro and ex vivo. Oxidative stress inhibits the protective GAPDH-mediated elimination of damaged mitochondria. Rational design of a peptide based on homology between deltaPKC and GAPDH [Qvit 2016]; pseudo-GAPDH (psiGAPDH peptide, an inhibitor of psiPKC-mediated GAPDH phosphorylation that does not inhibit the phosphorylation of other deltaPKC substrates. psiGAPDH peptide is also an inhibitor of GAPDH oligomerization and thus an inhibitor of GAPDH glycolytic activity. psiGAPDH peptide treatment causes damage in an ex vivo model of myocardial infarction) [Qvit 2016]; T0501_7749 (2-[2-amino-3-(4-methylphenyl)sulfonylpyrrolo[3,2-b]quinoxalin-1-yl]-1-(4-nitrophenyl)ethanol, a small-molecule, highly selective isozyme GAPDHS inhibitor, molecular docking simulations in GAPDHS and GAPDH isozymes, binding structure, overview; 2-[2-amino-3-(4-methylphenyl)sulfonylpyrrolo[3,2-b]quinoxalin-1-yl]-1-(4-nitrophenyl)ethanol, a small-molecule, highly selective isozymeGAPDHS inhibitor, the compound causes significant reductions in mouse sperm lactate production and in the percentage of motile mouse sperm. Molecular docking simulations in GAPDHS and GAPDH isozymes, binding structure, overview) [Danshina 2016]; T0506_9350 (1-cyclohexyl-3-[4-[(4-methoxyphenyl)sulfamoyl]-2-nitroanilino]urea, a partial selective isozyme GAPDH inhibitor, binding structure, overview. T0506_9350 inhibition of human and mouse tGAPDHS is competitive with both D-glyceraldehyde 3-phosphate and NAD+) [Danshina 2016]
Ki in Mus musculus: inhibition kinetics [Danshina 2016]; 0.0569 mM for T0506_9350 (versus NAD+, pH and temperature not specified in the publication) [Danshina 2016]; 0.071 mM for T0506_9350 (versus D-glyceraldehyde 3-phosphate, pH and temperature not specified in the publication) [Danshina 2016]
Function in Mus musculus: malfunction (FAO hepatoma cells with mutations of all 4 lysine residues (4K-R-GAPDH) in critical regions of enzyme GAPDH to mimic their unmodified state show reduced GAPDH glycolytic activity and glycolytic flux and increased gluconeogenic GAPDH activity and glucose production. Hepatic expression of mutant 4K-R-GAPDH in mice increases GAPDH gluconeogenic activity and the contribution of gluconeogenesis to endogenous glucose production in the unfed state. Consistent with the increased reliance on the energy-consuming gluconeogenic pathway, plasma free fatty acids and ketones are elevated inmice expressing 4K-RGAPDH, suggesting enhanced lipolysis and hepatic fatty acid oxidation. GAPDH acetylation is reduced in obese and type 2 diabetic db/db mice) [Bond 2017]; physiological function (reversible post-translational modification of glyceraldehyde-3-phosphate dehydrogenase (GAPDH), particularly acetylation, contributes to the reciprocal regulation of glycolysis/gluconeogenesis. Lysine post-translational modification of glyceraldehyde-3-phosphate dehydrogenase regulates hepatic and systemic metabolism) [Bond 2017]; physiological function (glyceraldehyde-3-phosphate dehydrogenase (GAPDH) is a glycolytic enzyme that catalyzes the conversion of glyceraldehyde 3-phosphate to 1,3-diphosphoglycerate. Glyceraldehyde-3-phosphate dehydrogenase (GAPDH) has a non-catalytic (thus a noncanonical) role in inducing mitochondrial elimination under oxidative stress. Phosphorylation of GAPDH by delta protein kinase C (deltaPKC) inhibits the GAPDH-dependent mitochondrial elimination. deltaPKC phosphorylation of GAPDH correlates with increased cell injury following oxidative stress, suggesting that inhibiting GAPDH phosphorylation decreases cell injury) [Qvit 2016]; malfunction (GAPDHS inhibitor effects on sperm motility and metabolism, overview) [Danshina 2016]; detailed structural comparisons of sperm-specific glyceraldehyde 3-phosphate dehydrogenase, spermatogenic (GAPDHS) and the somatic glyceraldehyde 3-phosphate dehydrogenase (GAPDH) isozyme of mouse and human, homology modeling of human and mouse GAPDH and GAPDHS isozymes, and binding sites for GAP and NAD+, determined by reference to structures PDB 1DC4 and 1DC6 and crystal structure of Palinurus versicolor GAPDH, PDB ID 1CRW, overview [Danshina 2016]; physiological function (glyceraldehyde-3-phosphate dehydrogenase-spermatogenic protein, GAPDHS, is a sperm-specific glycolytic enzyme involved in energy production during spermatogenesis and sperm motility) [Margaryan 2015]
Localisation in Mus musculus: cytosol [Marin 1995, Kuravsky 2007, Qvit 2016]; nucleus [Kuravsky 2007]; perinuclear region (the localization of enzyme mutant 4K-R-GAPDH remains primarily perinuclear in the basal state, similar to wild-type enzyme GAPDH in cells) [Bond 2017]; mitochondrion [Qvit 2016]
Source tissue in Mus musculus: Ehrlich ascites carcinoma cell [Ghosh 2001]; muscle [Ghosh 2001, Saleemuddin 1978]; kidney [Saleemuddin 1978, Pretsch 2007]; liver [Saleemuddin 1978, Pretsch 2007, Bond 2017]; neuron (striatal) [Marin 1995]; skeletal muscle [Boulatnikov 2008]; sperm [Kuravsky 2007]; brain cortex [Shalova 2007]; cerebellum [Shalova 2007]; blood [Pretsch 2007]; brain [Pretsch 2007]; heart [Pretsch 2007, Qvit 2016]; lung [Pretsch 2007]; spleen [Pretsch 2007]; tail [Pretsch 2007]; hepatocyte [Bond 2017]; hepatoma cell [Bond 2017]; sperm cell (sperm-specific glyceraldehyde 3-phosphate dehydrogenase, restricted enzyme expression during spermatogenesis) [Danshina 2016]; sperm cell (epididymal spermatozoa, localization of the GAPDHS protein in the sperm head, immunologic analysis, in the principal piece and acrosomal part of the sperm cells, overview) [Margaryan 2015]
Post-translational modification in Mus musculus: acylation (acetylation of lysine residues Lys115, -160, -225, and -252 as post-translational modification of glyceraldehyde-3-phosphate dehydrogenase. GAPDH acetylation is reduced in obese and type 2 diabetic db/db mice. Lys115, -225, and -252 are acetylated in a coordinated manner by the p300/cAMP response element-binding protein (CBP)-associated factor acetyltransferase, whereas Lys160 is acetylated by the p300/CBP acetyltransferase) [Bond 2017]; phosphoprotein (phosphorylation of GAPDH by delta protein kinase C (deltaPKC). When deltaPKC is inactive, its GAPDH-docking site may be occupied by a pseudo-GAPDH (psiGAPDH) site, a GAPDH-like sequence that mimics the deltaPKC-binding site on GAPDH, overview) [Qvit 2016]
Variants in Mus musculus: A229V (exhibits 50-55% residual activity in blood compared to the wild type enzyme) [Pretsch 2007]; C281W (exhibits 50-55% residual activity in blood compared to the wild type enzyme) [Pretsch 2007]; G166D (exhibits 50-55% residual activity in blood compared to the wild type enzyme) [Pretsch 2007]; I308S (exhibits 50-55% residual activity in blood compared to the wild type enzyme) [Pretsch 2007]; mutants Gapdhm1Neu (Y91stop truncated protein of 89 amino acids), Gapdhm2Neu (truncated/altered protein of 9 amino acids), and Gapdhm8Neu (truncated/altered protein of 73 amino acids) exhibit 50-55% residual activity in blood compared to the wild type enzyme [Pretsch 2007]; V239I (exhibits 50-55% residual activity in blood compared to the wild type enzyme) [Pretsch 2007]; Y327N (exhibits 50-55% residual activity in blood compared to the wild type enzyme) [Pretsch 2007]; generation of FAO hepatoma cells with mutations of all 4 lysine residues K115, K160, K225, and K252 (4K-R-GAPDH) in critical regions of enzyme GAPDH to mimic their unmodified state reduces GAPDH glycolytic activity and glycolytic flux and increases gluconeogenic GAPDH activity and glucose production, phenotype overview [Bond 2017]
Subunits in Mus musculus: x * 37000, SDS-PAGE [Saleemuddin 1978]; homotetramer (4 * 37000, SDS-PAGE) [Pretsch 2007]; tetramer (either treatment with psiGAPDH or direct phosphorylation of GAPDH by deltaPKC decreased GAPDH tetramerization, which corresponded to reduced GAPDH glycolytic activity in vitro and ex vivo) [Qvit 2016]; x * 75000, about, recombinant enzyme, SDS-PAGE, x * 45000-50000, native enzyme, SDS-PAGE [Margaryan 2015]
Molecular weight in Mus musculus: 37000 Da (x * 37000, SDS-PAGE) [Saleemuddin 1978]; 37000 Da (4 * 37000, SDS-PAGE) [Pretsch 2007]; 150000 Da (SDS-PAGE) [Pretsch 2007]
pH optimum in Mus musculus: 7.4 (assay at) [Qvit 2016]
Temperature optimum in Mus musculus: 37 °C (assay at) [Qvit 2016]
Crystal structure in Mus musculus: purified recombinant apo-enzyme tGAPDHS, hanging-drop vapor-diffusion method, 3 mg/ml protein in PBS is mixed in a 1:1 volume ratio with reservoir solution containing 0.2 M potassium thiocyanate, 0.1 M Bis-Tris propane, pH 6.5, and 20% PEG 3350, 20°C, 6 days, X-ray diffraction structure determination and analysis at 2.01 A resolution [Danshina 2016]
Cloning in Mus musculus: sequence comparisons [Qvit 2016]; recombinant enzyme expression of GST-tagged GAPDH in gapA-deficient Escherichia coli strain DS112 [Danshina 2016]; recombinant enzyme expression of MBP-tagged tGAPDHS (amino acids 106-438) in gapA-deficient Escherichia coli strain DS112 [Danshina 2016]
Purification in Mus musculus: use of glyceraldehyde-3-phosphate dehydrogenase-depleted human erythrocyte ghosts as specific high affinity adsorbents for the purification [Saleemuddin 1978]; recombinant GST-tagged GAPDH from gapA-deficient Escherichia coli strain DS112 by glutathione affinity chromatography, and on-column cleavage of the GST-tag by bovine thrombin before elution of the enzyme [Danshina 2016]; recombinant MBP-tagged tGAPDHS from gapA-deficient Escherichia coli strain DS112 by amylose affinity chromatography, followed by cleavage of the MBP-tag by bovine thrombin dialysis, and anion exchange chromatography [Danshina 2016]
Application in Mus musculus: medicine (in experimental autoimmune encephalomyelitis, the proportion of S-nitrosylated neurofilament proteins, NMDA receptors, alpha/beta-tubulin, beta-actin, and GAPDH is increased. Neuronal specific enolase is the major S-nitrosylated protein in acute experimental autoimmune encephalomyelitis) [Bizzozero 2009]

References:
[Eyschen 1999] Eyschen, J.; Vitoux, B.; Marraud, M.; Cung, M.T.; Branlant, G. Engineered glycolytic glyceraldehyde-3-phosphate dehydrogenase binds the anti conformation of NAD+ nicotinamide but does not experience A-specific hydride transfer (1999), Arch. Biochem. Biophys., 364, 219-227.
[Ghosh 2001] Ghosh, S.; Mukherjee, K.; Ray, M.; Ray, S. Identification of a critical lysine residue at the active site in glyceraldehyde-3-phosphate dehydrogenase of Ehrlich ascites carcinoma cell. Comparison with the rabbit muscle enzyme (2001), Eur. J. Biochem., 268, 6037-6044.
[Saleemuddin 1978] Saleemuddin, M.; Zimmermann, U. Use of glyceraldehyde-3-phosphate dehydrogenase-depleted human erythrocyte ghosts as specific high affinity adsorbents for the purification of glyceraldehyde-3-phosphate dehydrogenase from various tissues (1978), Biochim. Biophys. Acta, 527, 182-192.
[Harris 1976] Harris, J.I.; Waters, M. Glyceraldehyde-3-phosphate dehydrogenase (1976), The Enzymes, 3rd Ed. (Boyer, P. D. , ed. ), 13, 1-49.
[D'Alessio 1971] D'Alessio, G.; Josse, J. Glyceraldehyde phosphate dehydrogenase of Escherichia coli. Structural and catalytic properties (1971), J. Biol. Chem., 246, 4326-4333.
[Marin 1995] Marin, P.; Maus, M.; Bockaert, J.; Glowinski, J.; Premont, J. Oxygen free radicals enhance the nitric oxide-induced covalent NAD(+)-linkage to neuronal glyceraldehyde-3-phosphate dehydrogenase (1995), Biochem. J., 309, 891-898.
[Olivier 1995] Olivier, L.; Buisson, G.; Fanchon, E.; Corbier, C.; Branlant, G.; Dideberg, O. Crystallization and preliminary x-ray diffraction studies of Escherichia coli glyceraldehyde-3-phosphate dehydrogenase (1995), Acta Crystallogr. Sect. D, 51, 245-247.
[Boulatnikov 2008] Boulatnikov, I.G.; Nadeau, O.W.; Daniels, P.J.; Sage, J.M.; Jeyasingham, M.D.; Villar, M.T.; Artigues, A.; Carlson, G.M. The regulatory beta subunit of phosphorylase kinase interacts with glyceraldehyde-3-phosphate dehydrogenase (2008), Biochemistry, 47, 7228-7236.
[Kuravsky 2007] Kuravsky, M.L.; Muronetz, V.I. Somatic and sperm-specific isoenzymes of glyceraldehyde-3-phosphate dehydrogenase: comparative analysis of primary structures and functional features (2007), Biochemistry, 72, 744-749.
[Shalova 2007] Shalova, I.N.; Cechalova, K.; Rehakova, Z.; Dimitrova, P.; Ognibene, E.; Caprioli, A.; Schmalhausen, E.V.; Muronetz, V.I.; Saso, L. Decrease of dehydrogenase activity of cerebral glyceraldehyde-3-phosphate dehydrogenase in different animal models of Alzheimers disease (2007), Biochim. Biophys. Acta, 1770, 826-832.
[Egea 2007] Egea, L.; Aguilera, L.; Gimenez, R.; Sorolla, M.A.; Aguilar, J.; Badia, J.; Baldoma, L. Role of secreted glyceraldehyde-3-phosphate dehydrogenase in the infection mechanism of enterohemorrhagic and enteropathogenic Escherichia coli: interaction of the extracellular enzyme with human plasminogen and fibrinogen (2007), Int. J. Biochem. Cell Biol., 39, 1190-1203.
[Pretsch 2007] Pretsch, W.; Favor, J. Genetic, biochemical, and molecular characterization of nine glyceraldehyde-3-phosphate dehydrogenase mutants with reduced enzyme activity in Mus musculus (2007), Mamm. Genome, 18, 686-692.
[Aguilera 2009] Aguilera, L.; Gimenez, R.; Badia, J.; Aguilar, J.; Baldoma, L. NAD+-dependent post-translational modification of Escherichia coli glyceraldehyde-3-phosphate dehydrogenase (2009), Int. Microbiol., 12, 187-192.
[Frayne 2009] Frayne, J.; Taylor, A.; Cameron, G.; Hadfield, A.T. Structure of insoluble rat sperm glyceraldehyde-3-phosphate dehydrogenase (GAPDH) via heterotetramer formation with Escherichia coli GAPDH reveals target for contraceptive design (2009), J. Biol. Chem., 284, 22703-22712.
[Bizzozero 2009] Bizzozero, O.A.; Zheng, J. Identification of major S-nitrosylated proteins in murine experimental autoimmune encephalomyelitis (2009), J. Neurosci. Res., 87, 2881-2889.
[Martinez 2008] Martinez, I.; Zhu, J.; Lin, H.; Bennett, G.N.; San, K.Y. Replacing Escherichia coli NAD-dependent glyceraldehyde 3-phosphate dehydrogenase (GAPDH) with a NADP-dependent enzyme from Clostridium acetobutylicum facilitates NADPH dependent pathways (2008), Metab. Eng., 10, 352-359.
[Centeno-Leija 2013] Centeno-Leija, S.; Utrilla, J.; Flores, N.; Rodriguez, A.; Gosset, G.; Martinez, A. Metabolic and transcriptional response of Escherichia coli with a NADP+-dependent glyceraldehyde 3-phosphate dehydrogenase from Streptococcus mutans (2013), Antonie van Leeuwenhoek, 104, 913-924 .
[Bond 2017] Bond, S.T.; Howlett, K.F.; Kowalski, G.M.; Mason, S.; Connor, T.; Cooper, A.; Streltsov, V.; Bruce, C.R.; Walder, K.R.; McGee, S.L. Lysine post-translational modification of glyceraldehyde-3-phosphate dehydrogenase regulates hepatic and systemic metabolism (2017), FASEB J., 31, 2592-2602 .
[Ferreira 2015] Ferreira, E.; Gimenez, R.; Canas, M.A.; Aguilera, L.; Aguilar, J.; Badia, J.; Baldoma, L. Glyceraldehyde-3-phosphate dehydrogenase is required for efficient repair of cytotoxic DNA lesions in Escherichia coli (2015), Int. J. Biochem. Cell Biol., 60, 202-212 .
[Qvit 2016] Qvit, N.; Joshi, A.U.; Cunningham, A.D.; Ferreira, J.C.; Mochly-Rosen, D. Glyceraldehyde-3-phosphate dehydrogenase (GAPDH) protein-protein interaction inhibitor reveals a non-catalytic role for GAPDH oligomerization in cell death (2016), J. Biol. Chem., 291, 13608-13621 .
[Danshina 2016] Danshina, P.; Qu, W.; Temple, B.; Rojas, R.; Miley, M.; Machius, M.; Betts, L.; OBrien, D. Structural analyses to identify selective inhibitors of glyceraldehyde 3-phosphate dehydrogenase-S, a sperm-specific glycolytic enzyme (2016), Mol. Hum. Reprod., 22, 410-426 .
[Margaryan 2015] Margaryan, H.; Dorosh, A.; Capkova, J.; Manaskova-Postlerova, P.; Philimonenko, A.; Hozak, P.; Peknicova, J. Characterization and possible function of glyceraldehyde-3-phosphate dehydrogenase-spermatogenic protein GAPDHS in mammalian sperm (2015), Reprod. Biol. Endocrinol., 13, 15 .
[Kim 2018] Kim, Y.J. A cryoprotectant induces conformational change in glyceraldehyde-3-phosphate dehydrogenase (2018), Acta Crystallogr. Sect. F, 74, 277-282 .
[Zhang 2020] Zhang, L.; Liu, M.; Yao, Y.; Bostrom, I.; Wang, Y.; Chen, A.; Li, J.; Gu, S.; Ji, C. Characterization and structure of glyceraldehyde-3-phosphate dehydrogenase type 1 from Escherichia coli (2020), Acta Crystallogr. Sect. F, 76, 406-413 .
[Rodriguez-Hernandez 2019] Rodriguez-Hernandez, A.; Romo-Arevalo, E.; Rodriguez-Romero, A. A novel substrate-binding site in the X-ray structure of an oxidized E. coli glyceraldehyde 3-phosphate dehydrogenase elucidated by single-wavelength anomalous dispersion (2019), Crystals, 9, 622 .